Pathway figure: Ingenuity Pathway Analysis (IPA) revealed that the dysregulated genes were associated with HIF-1A signaling and lung lipid metabolism, as well as with IL-15 and B cell receptor signaling in ENDS-exposed male and female mice, respectively
Paper: Altered lung function in mice is a sensitive indicator of lung damage following 6 months of electronic nicotine delivery system (ENDS) aerosol exposure. Alexandra Noël, et al. Am J Physiol Lung Cell Mol Physiol. 2026 May 01;330(5). PMC13089630, F7
Candidate Homo sapiens genes, from OCR of the figure and alias matching: CP, APOB, MASP2, FAM3D, LCAT, NPFF, GDF2, STAC3, SPON2, CTRL, CXCL6, CRB2, PCDHGB4, FAM124B, SNORA70, ACRBP, IGHG3, LTB, ADM, PCDHGA2, EVI2B, GJB1, TSPAN4, IL1R2, SLC26A8, FENDRR, CD46, PRND, GABRE, CD5L, SLFN12L, GPR17, RASGEF1C, ERBB4, GPRC6A, CLEC9A, SV2C, FAP, USP2, CASQ1, CHTF8, GAL, DYNLT1, GDPD3, MAP3K6, SOAT2, BNC1, LVRN, CIART, TBX6, SPX, RXRG, DBP, PER3, FMN1, NPAS2, PER2, HLF, HIF3A, PCNX2, HMGA2, SNHG11, TMEM273, MMP9, MMP8, ADM2, HPX, GDF15, CXCL2, CCL20, SLC7A11, HIF1A, CLEC4E, TARM1, CXCR2, XIRP1, A3GALT2, ADD2, S100A9, RMRP, HSPA1B, DHRS9, HSPB1, HSPH1, METTL27, UGT1A1, MAB21L3, ZCCHC12, NUTF2, FOSL1, TICRR, ASPRV1, GPRASP2, SNORD14A, FASLG, ANGPTL7, CCL19, EBI3, CR2, BPIFB1, PCDHA13, RIMS3, FCMR, KLRB1, SFRP2, CD24, LRRN4, S100A8, NAALADL2, RAB22A, VKORC1L1, SYCP2, BCL11A, NHLRC4, CYP2A6, UGT1A6, SEPTIN2, SAPCD1, AIF1, FAM107A, SUMO2, USP50
Candidate Mus musculus genes, from OCR of the figure and alias matching: Cp, Apob, Masp2, Fam3d, Lcat, Npff, Gdf2, Stac3, Spon2, Ctrl, Crb2, Pcdhgb4, Fam124b, Snora70, Acrbp, Ighg3, Ltb, Adm, Pcdhga2, Zfp872, Evi2b, Gjb1, Etohd2, Tspan4, Il1r2, Slc26a8, Fendrr, Cd46, Prnd, Gabre, Cd5l, Gpr17, Rasgef1c, Erbb4, Gprc6a, Clec9a, Sv2c, Rpl5-ps1, Mettl21e, Mir5125, Fap, Usp2, Casq1, Chtf8, Gal, Gdpd3, Rpl10-ps1, Map3k6, Soat2, Mir686, Wfdc6b, Bnc1, Lvrn, Ciart, Tbx6, Mirt1, Spx, Rxrg, Dbp, Per3, Fmn1, Npas2, Per2, Hlf, Hif3a, Pcnx2, Hmga2, Snhg11, Tmem273, Mmp9, Mmp8, Adm2, Hpx, Gdf15, Cxcl2, Areg, Ccl20, Hsp25-ps1, Slc7a11, Hif1a, Clec4e, Tarm1, Cxcr2, Xirp1, Mirt2, A3galt2, Add2, Stfa2, S100a9, Rmrp, Hspa1b, Rn7s2, Dhrs9, Hspb1, Rn7s1, Hsph1, Mettl27, Ugt1a1, Mab21l3, Zcchc12, Nutf2, Fosl1, Ticrr, Asprv1, Gprasp2, Snord14a, Tag, Angptl7, Ccl19, Ebi3, Cr2, Bpifb1, Igkv9-120, Rims3, Fcmr, Adgre4, Klrb1, Sfrp2, Ms4a4c, Lrrn4, S100a8, Naaladl2, Rab22a, Vkorc1l1, Ear2, Iglv3, Rpl10-ps3, Sycp2, Bcl11a, Nhlrc4, Septin2, Sapcd1, Aif1, Fam107a, Sumo2, Cyp4b1-ps2, Igkv4-74, Usp50

Caption: A & B) The molecular signatures associated with the toxicological effects evaluated immediately after the 6-month exposure were associated with hypoxia signaling (HIF-1α), whereas the molecular changes following the 2-month recovery period were associated with lung lipid metabolism in ENDS-exposed male mice. C & D) In ENDS-exposed female mice, the dysregulated signaling pathways associated with IL-15 and B cell receptor signaling were conserved following the 2-month recovery period
